Pentose bisphosphate pathway (nucleoside degradation), archaea, nucleoside/NMP => 3-PGA/glycerone phosphate
KEGG module M00968
Class: Pathway modules > Carbohydrate metabolism > Other carbohydrate metabolism

## Reaction steps
1. Uridine => alpha-D-Ribose 1-phosphate. Uridine + Orthophosphate <=> Uracil + alpha-D-Ribose 1-phosphate (R01876, EC 2.4.2.2, 2.4.2.3); catalysed by uridine phosphorylase (udp, UPP, K00757). Genes: human UPP2, UPP1; E. coli udp.
2. New starting compound: Guanosine => alpha-D-Ribose 1-phosphate. Guanosine + Orthophosphate <=> Guanine + alpha-D-Ribose 1-phosphate (R02147, EC 2.4.2.1, 2.4.2.15); catalysed by guanosine phosphorylase (K26211), guanosine phosphorylase (K26212).
3. alpha-D-Ribose 1-phosphate => D-Ribose 1,5-bisphosphate. ADP + alpha-D-Ribose 1-phosphate <=> AMP + D-Ribose 1,5-bisphosphate (R11535, EC 2.7.1.212); catalysed by alpha-D-ribose-1-phosphate 5-kinase (ADP) (K21056). Alternatively: alpha-D-Ribose 1-phosphate + ATP <=> D-Ribose 1,5-bisphosphate + ADP (R13089, EC 2.7.1.239); catalysed by alpha-D-ribose-1-phosphate 5-kinase (ATP) (K26208).
4. New starting compound: AMP => D-Ribose 1,5-bisphosphate. AMP + Orthophosphate <=> Adenine + D-Ribose 1,5-bisphosphate (R10836, EC 2.4.2.57); catalysed by AMP phosphorylase (deoA, K18931).
5. New starting compound: CMP => D-Ribose 1,5-bisphosphate. CMP + Orthophosphate <=> Cytosine + D-Ribose 1,5-bisphosphate (R10837, EC 2.4.2.57); catalysed by AMP phosphorylase (deoA, K18931).
6. New starting compound: UMP => D-Ribose 1,5-bisphosphate. UMP + Orthophosphate <=> Uracil + D-Ribose 1,5-bisphosphate (R10838, EC 2.4.2.57); catalysed by AMP phosphorylase (deoA, K18931).
7. D-Ribose 1,5-bisphosphate => D-Ribulose 1,5-bisphosphate. D-Ribose 1,5-bisphosphate <=> D-Ribulose 1,5-bisphosphate (R10555, EC 5.3.1.29); catalysed by ribose 1,5-bisphosphate isomerase (K18237).
8. D-Ribulose 1,5-bisphosphate => 3-Phospho-D-glycerate. D-Ribulose 1,5-bisphosphate + Oxygen <=> 3-Phospho-D-glycerate + 2-Phosphoglycolate (R03140, EC 4.1.1.39); catalysed by ribulose-bisphosphate carboxylase large chain (rbcL, cbbL, K01601). Genes: Arabidopsis rbcL.
9. From the product of step 7: D-Ribulose 1,5-bisphosphate => D-Ribulose 1-phosphate. D-Ribulose 1,5-bisphosphate + H2O <=> D-Ribulose 1-phosphate + Orthophosphate (R13090, EC 3.1.3.109); catalysed by ribulose-1,5-bisphosphate 5-phosphatase (K26210).
10. D-Ribulose 1-phosphate => Glycerone phosphate. D-Ribulose 1-phosphate <=> Glycerone phosphate + Glycolaldehyde (R12696, EC 4.1.2.17, 4.1.2.-); catalysed by ribulose 1-phosphate aldolase (K01636).

## Required orthologs, block by block
1. [[uridine phosphorylase (udp, UPP, K00757) or guanosine phosphorylase (K26211) or guanosine phosphorylase (K26212)], then [alpha-D-ribose-1-phosphate 5-kinase (ADP) (K21056) or alpha-D-ribose-1-phosphate 5-kinase (ATP) (K26208)]] or AMP phosphorylase (deoA, K18931)
2. ribose 1,5-bisphosphate isomerase (K18237)
3. ribulose-bisphosphate carboxylase large chain (rbcL, cbbL, K01601) or [ribulose-1,5-bisphosphate 5-phosphatase (K26210), then ribulose 1-phosphate aldolase (K01636)]

## Logical definition
(((K00757,K26211,K26212) (K21056,K26208)),K18931) K18237 (K01601,(K26210 K01636))

## Organisms with the complete set
238 genomes: Archaea 233, Other 4, Bacteria 1
Including Candidate division SR1 bacterium RAAC1_SR1_1, Methanocaldococcus jannaschii, Methanocaldococcus fervens, Methanocaldococcus vulcanius, Methanocaldococcus sp. FS406-22, Methanocaldococcus bathoardescens

## Pathways
Pentose phosphate pathway (map00030)
Purine metabolism (map00230)
Pyrimidine metabolism (map00240)
Glyoxylate and dicarboxylate metabolism (map00630)
Metabolic pathways (map01100)

## References
Sato T et al. A non-carboxylating pentose bisphosphate pathway in halophilic archaea. Commun Biol 5:1290 (2022) PMID:36434094
